Bone morphogenesis enabled by mir499a Drer
GO-CAM causal activity model. Organism: Danio rerio.
Gene products: mir499a

Activities:
1. activity of mir499a [PMID 41463443]
   is causally upstream of or within bone morphogenesis [PMID 41463443]